WD repeat-containing protein 64
KEGG ortholog K24751
Symbol: WDR64

## Functional classification
* KEGG Orthology (KO) > Brite Hierarchies > Protein families: signaling and cellular processes > Domain-containing proteins not elsewhere classified
* Domain-containing proteins not elsewhere classified > WD40 repeat (WDR) domain-containing proteins > Other WDR domain-containing proteins

## Genes in model organisms
* Homo sapiens (human): WDR64
* Mus musculus (house mouse): Wdr64
* Rattus norvegicus (rat): Wdr64
